ptgfr, prostaglandin F receptor (FP) (Danio rerio)

Lipid-related gene in the LIPID MAPS Proteome Database (LMP012173). Gene ID 571808. UniProt D7R7W5.

Synonyms: fp
Similarity: Belongs to the G-protein coupled receptor 1 family.
GO function: prostaglandin F receptor activity (IDA); thromboxane receptor activity (IEA)
GO component: integral component of membrane (IEA)
Domains: G protein-coupled receptor, rhodopsin-like; GPCR, rhodopsin-like, 7TM; Prostaglandin F receptor; Prostanoid receptor; Thromboxane receptor